# Tenidap (USAN/INN)
KEGG drug D06072

## Properties
  Formula: C14H9ClN2O3S
  Exact mass: 320.0022
  Mol weight: 320.75

## Efficacy
  Anti-inflammatory

## Targets
  PTGS1 (COX1)
  PTGS2 (COX2)

## Pathways of the targets
  Arachidonic acid metabolism (hsa00590)

## Classification
  Anatomical Therapeutic Chemical (ATC) classification > M MUSCULO-SKELETAL SYSTEM > M01 ANTIINFLAMMATORY AND ANTIRHEUMATIC PRODUCTS > M01A ANTIINFLAMMATORY AND ANTIRHEUMATIC PRODUCTS, NON-STEROIDS > M01AX Other antiinflammatory and antirheumatic agents, non-steroids > M01AX23 Tenidap
  Target-based classification of drugs > Enzymes > Oxidoreductases (EC1) > Prostaglandin synthase > PTGS1 (COX1)
  Target-based classification of drugs > Enzymes > Oxidoreductases (EC1) > Prostaglandin synthase > PTGS2 (COX2)

## Comment
  Treatment of osteoarthritis and rheumatoid arthritis
  ATC code: M01AX23
  Chemical structure group: DG00761

## Cross-references
  CAS: 120210-48-2
  PubChem: 47207730
  LigandBox: D06072
  J-GLOBAL: J594.228D
